Automatic matches of the figure's words to Homo sapiens gene names (unchecked): TRAF3, CD40, TRAF6, IRF7, TLR8, TLR7, TLR9, IRAK1

Caption: Gene set enrichment pathway analysis revealing significantly affected gene expression by fT4 in two different pathways. (A) The main differentially expressed genes affected by fT4 in the CD40 pathway, TRAF6 and RELA (NFκb subunit) (circled red). (B) The main differentially expressed genes affected by fT4, MyD88 and TRAF (circled red) in the TRAF6‐mediated IRF7 activation in TLR‐7, TLR‐8 or TLR‐9 signalling pathway.
Paper: Thyrotrophin and thyroxine support immune homeostasis in humans. Martin Jaeger, et al. Immunology. 2021 Jun;163(2):155-168. PMC8114202, F5
Pathway figure: Thyrotrophin and thyroxine support immune homeostasis in humans
